Regulator: PRKAG2
Type: protein
Organism: Homo sapiens
Identifier: Q9UGJ0
Protein name: 5'-AMP-activated protein kinase subunit gamma-2

Targets:
1. PRKAG2 is a component of AMPK (complex). PMID 16054041
2. PRKAG2 down-regulates the activity of STIM1 by phosphorylation at Ser257. PMID 31381180